EC 3.2.1.39: glucan endo-1,3-beta-D-glucosidase

Other names: (1->3)-beta-glucan endohydrolase; endo-1,3-beta-glucanase; laminarinase
Class: Hydrolases (EC 3.-.-.-) > Glycosylases (EC 3.2.-.-) > Glycosidases, i.e. enzymes hydrolyzing O- and S-glycosyl compounds (EC 3.2.1.-)
Reaction catalysed:
- Hydrolysis of (1->3)-beta-D-glucosidic linkages in (1->3)-beta-D-glucans
Comments:
- Very limited action on mixed-link (1->3,1->4)-beta-D-glucans.
- Hydrolyzes laminarin, paramylon and pachyman.
- Different from EC 3.2.1.6.
Cofactors recorded on its proteins: Ca(2+) (1), Mg(2+) (1)

Swiss-Prot proteins (102 in 44 organisms):
- Acetivibrio thermocellus (strain ATCC 27405 / DSM 1237 / JCM 9322 / NBRC 103400 / NCIMB 10682 / NRRL B-4536 / VPI 7372) (Clostridium thermocellum): Lam81A (A3DD66)
- Arabidopsis thaliana (Mouse-ear cress): BG1 (Q9M2M0), BG3 (F4J270), BG4 (O49352), BG5 (O49353), At4g16260 (Q8VZJ2), At5g42100 (Q9FHX5), At1g32860 (Q8L868), At4g29360 (Q8VYE5), At5g56590 (Q9FJU9), At2g27500 (Q9ZQG9), At1g11820 (O65399), At1g66250 (Q9C7U5), At2g01630 (Q9ZU91), At3g13560 (Q94CD8), At4g31140 (Q9M088), At5g58090 (Q93Z08), At4g34480 (Q9M069), At1g64760 (Q6NKW9), At5g58480 (Q9FGH4), BG2 (P33157), A6 (Q06915)
- Arthrobacter sp. (strain YCWD3): glcI (Q59146)
- Aspergillus clavatus (strain ATCC 1007 / CBS 513.65 / DSM 816 / NCTC 3887 / NRRL 1 / QM 1276 / 107): btgC (A1CAI0), eglC (A1CD22)
- Aspergillus fischeri (strain ATCC 1020 / DSM 3700 / CBS 544.65 / FGSC A1164 / JCM 1740 / NRRL 181 / WB 181) (Neosartorya fischeri): btgC (A1DEV5), eglC (A1DJ47)
- Aspergillus flavus (strain ATCC 200026 / FGSC A1120 / IAM 13836 / NRRL 3357 / JCM 12722 / SRRC 167): btgC (B8NTP7)
- Aspergillus fumigatus (strain ATCC MYA-4609 / CBS 101355 / FGSC A1100 / Af293) (Neosartorya fumigata): btgC (Q4WUK5), eglC (Q4WG16)
- Aspergillus fumigatus (strain CBS 144.89 / FGSC A1163 / CEA10) (Neosartorya fumigata): btgC (B0Y429), eglC (B0XXF8)
- Aspergillus nidulans (strain FGSC A4 / ATCC 38163 / CBS 112.46 / NRRL 194 / M139) (Emericella nidulans): btgC (Q5B430), eglC (Q5AUT0)
- Aspergillus niger (strain ATCC MYA-4892 / CBS 513.88 / FGSC A1513): btgC (A2QN74), eglC (A2QH21)
- Aspergillus oryzae (strain ATCC 42149 / RIB 40) (Yellow koji mold): btgC (Q2U492), eglC (Q2UUZ1)
- Aspergillus terreus (strain NIH 2624 / FGSC A1156): btgC (Q0CI96), eglC (Q0C7P6)
- Brassica campestris (Field mustard): BGL (P49236)
- Candida albicans (strain SC5314 / ATCC MYA-2876) (Yeast): ENG1 (Q5AIR7), PGA52 (Q59L72), TOS1 (A0A1D8PJA8)
- Capsicum annuum var. annuum (Red pepper): P86080
- Cellulosimicrobium cellulans (Arthrobacter luteus): P22222
- Cryptopygus antarcticus (Antarctic springtail): C1IE32
- Glycine max (Soybean) (Glycine hispida): Q03773, P52395, GBP (P93159)
- Halalkalibacterium halodurans (strain ATCC BAA-125 / DSM 18197 / FERM 7344 / JCM 9153 / C-125) (Bacillus halodurans): BH0236 (Q9KG76)
- Hevea brasiliensis (Para rubber tree) (Siphonia brasiliensis): HGN1 (P52407)
- Hordeum vulgare (Barley): P34742, P15737, Q02126, Q02437, Q02438, Q02439
- Musa acuminata (Banana) (Musa cavendishii): BANGLUC (O22317)
- Niallia circulans (Bacillus circulans): glcA (P23903)
- Nicotiana plumbaginifolia (Leadwort-leaved tobacco) (Tex-Mex tobacco): GN2 (P23431)
- Nicotiana tabacum (Common tobacco): P15797, SP41A (P23432), SP41B (P23433), P23546, P27666, PR2 (P23547), P36401, PRN (P52396), PR0 (P52397), P52398, GGL4 (P52399)
- Olea europaea (Common olive): OLE9 (Q94G86)
- Papiliotrema laurentii (Cryptococcus laurentii): P85203, P85238
- Phaseolus vulgaris (Kidney bean) (French bean): P23535
- Pinus halepensis (Aleppo pine): P85483
- Pisum sativum (Garden pea) (Lathyrus oleraceus): Q03467
- Prunus avium (Cherry) (Cerasus avium): P50694
- Prunus persica (Peach) (Amygdalus persica): GNS1 (P52408)
- Rhizomucor miehei: ENG1 (A0A023I7E1)
- Saccharomyces cerevisiae (strain ATCC 204508 / S288c) (Baker's yeast): DSE4 (P53753), ACF2 (Q12168), TOH1 (P46992), TOS1 (P38288)
- Schizosaccharomyces pombe (strain 972 / ATCC 24843) (Fission yeast): eng1 (Q9UT45), eng2 (Q09850), SPBP23A10.11c (Q9P7X4)
- Solanum lycopersicum (Tomato) (Lycopersicon esculentum): Q01412, Q01413
- Solanum tuberosum (Potato): GLUB1 (P52400), GLUB2 (P52401), GLUB3 (P52402)
- Thermobifida fusca (strain YX): Lam81A (Q47N06)
- Trichoderma harzianum (Hypocrea lixii): bgn13.1 (P53626)
- Trichophyton mentagrophytes (strain ATCC MYA-4681 / CBS 112371) (Arthroderma benhamiae): ARB_02077 (D4B0V1), ARB_01444 (D4AZ24), ARB_06390 (D4AQ83)
- Triticum aestivum (Wheat): GLC1 (P52409)
- Vitis rotundifolia (Muscadine grape): P86102
- Vitis vinifera (Grape): VIT_06s0061g00120 (A7PQW3)
- Zea mays (Maize): P49237
